PSMA5 (proteasome (prosome, macropain) subunit, alpha type, 5)
Signalling relations curated in SPIKE. Organism: Homo sapiens.

- Interacts with: XBP1 [PMID 19941857]; PSMA2 (Y2H) [PMID 17145710]; PSMA3 (IP) [PMID 16713569]; PSMD4 (IP) [PMID 16990800]; PSMA7 [PMID 15225636]; PSMA1 (IP) [PMID 16713569]; KLHL8 (IP) [PMID 16713569]; NFKBIE (Y2H) [PMID 17145710]; PSMA4 [PMID 15225636]